SynGO synapse annotation of Cdh8
Organism: Mus musculus
Type: Gene Ontology causal activity model
Rationale: This work utilizes considers the organization of postsynaptic arborisation and functional synaptic connectivity when Cadherin 8 is selective deleted from the subset of bipolar cells that selectively express this gene. Figure 4 A, B and D provide morphological evidence that axon arborisation and specific recognition are disrupted. Figure 4 J reinforces this by showing a large reduction in synaptic connectivity based on optogenetically precise stimulation of the bipolar cells onto the ganglion cells with which it synapses.. Experimental description: Material and methods: Electrophysiology; Mice were dark adapted...................
Gene products: Cdh8

Annotated activities:
1. activity of Cdh8 [PMID 25126785]
   part of: regulation of synapse organization (occurs in retina) [PMID 25126785]